Letrozole (part 1 of 2)
Rattus norvegicus, Comparative Toxicogenomics Database, MeSH D000077289

Letrozole results in increased expression of protein:
- Il10, Ins1, Lhb, Tgfb1, Tnf (PMID 28619389)
- Adm, Bax, Ccn2 (PMID 33491863)
- Cyp1a1, Hsd17b1, Star (PMID 39032681)
- Il6, Prl (PMID 33359182)
- Nlrp3 (PMID 37328115)

Letrozole results in decreased expression of protein:
- Bcl2, Fshb (PMID 33491863)
- Hmox1, Nfe2l2 (PMID 28619389)
- Adipoq (PMID 33359182)
- Gsr (PMID 31295448)

Letrozole results in increased expression of mRNA:
- Atf6, Ddit3, Xbp1 (PMID 33491863)
- Cyp17a1, Nampt, Retn (PMID 32298659)

Letrozole results in decreased expression of mRNA:
- Akt1, Pik3cg, Pparg (PMID 33491863)
- Slc2a4 (PMID 32298659)

Letrozole results in decreased secretion of protein:
- Fshb (PMID 31295448)
- Shbg (PMID 37328115)

Letrozole results in increased activity of protein:
- Ggt1, Ldha (PMID 37328115)

Letrozole results in increased phosphorylation of protein:
- Mapk1, Mapk3 (PMID 39032681)

Letrozole results in increased cleavage of protein:
- Casp3 (PMID 39032681)

Letrozole results in increased secretion of protein:
- Lhb (PMID 31295448)

Letrozole affects the localization of protein:
- Rela (PMID 28619389)

Interactions in context:
- Spironolactone inhibits the reaction [Letrozole results in decreased expression of ADIPOQ protein] (PMID 33359182)
- ADM protein inhibits the reaction [Letrozole results in decreased expression of AKT1 mRNA] (PMID 33491863)
- ADM protein inhibits the reaction [Letrozole results in decreased expression of BCL2 protein] (PMID 33491863)
- ADM protein inhibits the reaction [Letrozole results in decreased expression of FSHB protein] (PMID 33491863)
- ADM protein inhibits the reaction [Letrozole results in decreased expression of PIK3CG mRNA] (PMID 33491863)
- ADM protein inhibits the reaction [Letrozole results in decreased expression of PPARG mRNA] (PMID 33491863)
- ADM protein inhibits the reaction [Letrozole results in increased expression of ATF6 mRNA] (PMID 33491863)
- ADM protein inhibits the reaction [Letrozole results in increased expression of BAX protein] (PMID 33491863)
- ADM protein inhibits the reaction [Letrozole results in increased expression of CCN2 protein] (PMID 33491863)
- ADM protein inhibits the reaction [Letrozole results in increased expression of DDIT3 mRNA] (PMID 33491863)
- ADM protein inhibits the reaction [Letrozole results in increased expression of IL6 protein] (PMID 33491863)
- ADM protein inhibits the reaction [Letrozole results in increased expression of INS1 protein] (PMID 33491863)
- ADM protein inhibits the reaction [Letrozole results in increased expression of TGFB1 protein] (PMID 33491863)
- ADM protein inhibits the reaction [Letrozole results in increased expression of TNF protein] (PMID 33491863)
- ADM protein inhibits the reaction [Letrozole results in increased expression of XBP1 mRNA] (PMID 33491863)
- ADM protein promotes the reaction [Letrozole results in increased expression of ADM protein] (PMID 33491863)
- Saccharin promotes the reaction [Letrozole results in increased expression of BAX protein] (PMID 39032681)
- [Letrozole co-treated with Saccharin] results in decreased expression of BCL2 protein (PMID 39032681)
- Saccharin promotes the reaction [Letrozole results in increased cleavage of CASP3 protein] (PMID 39032681)
- Metformin inhibits the reaction [Letrozole results in increased expression of CYP17A1 mRNA] (PMID 32298659)
- N(1)-methylnicotinamide inhibits the reaction [Letrozole results in increased expression of CYP17A1 mRNA] (PMID 32298659)
- Niacinamide inhibits the reaction [Letrozole results in increased expression of CYP17A1 mRNA] (PMID 32298659)
- Letrozole binds to and results in decreased activity of CYP19A1 protein (PMID 24902786)
- Saccharin promotes the reaction [Letrozole results in increased expression of CYP1A1 protein] (PMID 39032681)
- Spironolactone inhibits the reaction [Letrozole results in decreased secretion of FSHB protein] (PMID 31295448)
- Spironolactone inhibits the reaction [Letrozole results in increased activity of GGT1 protein] (PMID 37328115)
- Spironolactone inhibits the reaction [Letrozole results in decreased expression of GSR protein] (PMID 31295448)
- indole-3-carbinol inhibits the reaction [Letrozole results in decreased expression of HMOX1 protein] (PMID 28619389)
- indole-3-carbinol promotes the reaction [Linagliptin inhibits the reaction [Letrozole results in decreased expression of HMOX1 protein]] (PMID 28619389)
- Linagliptin inhibits the reaction [Letrozole results in decreased expression of HMOX1 protein] (PMID 28619389)
- Linagliptin promotes the reaction [indole-3-carbinol inhibits the reaction [Letrozole results in decreased expression of HMOX1 protein]] (PMID 28619389)
- Saccharin promotes the reaction [Letrozole results in increased expression of HSD17B1 protein] (PMID 39032681)
- indole-3-carbinol inhibits the reaction [Letrozole results in increased expression of IL10 protein] (PMID 28619389)
- indole-3-carbinol promotes the reaction [Linagliptin inhibits the reaction [Letrozole results in increased expression of IL10 protein]] (PMID 28619389)
- Linagliptin inhibits the reaction [Letrozole results in increased expression of IL10 protein] (PMID 28619389)
- Linagliptin promotes the reaction [indole-3-carbinol inhibits the reaction [Letrozole results in increased expression of IL10 protein]] (PMID 28619389)
- Letrozole results in increased expression of and results in increased secretion of IL6 protein (PMID 37328115)
- Spironolactone inhibits the reaction [Letrozole results in increased expression of IL6 protein] (PMID 33359182)
- Spironolactone inhibits the reaction [Letrozole results in increased secretion of IL6 protein] (PMID 37328115)
- indole-3-carbinol inhibits the reaction [Letrozole results in increased expression of INS1 protein] (PMID 28619389)
- indole-3-carbinol promotes the reaction [Linagliptin inhibits the reaction [Letrozole results in increased expression of INS1 protein]] (PMID 28619389)
- Linagliptin inhibits the reaction [Letrozole results in increased expression of INS1 protein] (PMID 28619389)
- Linagliptin promotes the reaction [indole-3-carbinol inhibits the reaction [Letrozole results in increased expression of INS1 protein]] (PMID 28619389)
- Spironolactone inhibits the reaction [Letrozole results in increased expression of INS1 protein] (PMID 33359182)
- Spironolactone inhibits the reaction [Letrozole results in increased activity of LDHA protein] (PMID 37328115)
- indole-3-carbinol inhibits the reaction [Letrozole results in increased expression of LHB protein] (PMID 28619389)
- indole-3-carbinol promotes the reaction [Linagliptin inhibits the reaction [Letrozole results in increased expression of LHB protein]] (PMID 28619389)
- LHB protein inhibits the reaction [Letrozole results in increased expression of LHB protein] (PMID 33491863)
- Linagliptin inhibits the reaction [Letrozole results in increased expression of LHB protein] (PMID 28619389)
- Linagliptin promotes the reaction [indole-3-carbinol inhibits the reaction [Letrozole results in increased expression of LHB protein]] (PMID 28619389)
- Metformin inhibits the reaction [Letrozole results in increased secretion of LHB protein] (PMID 32298659)
- N(1)-methylnicotinamide inhibits the reaction [Letrozole results in increased secretion of LHB protein] (PMID 32298659)
- Niacinamide inhibits the reaction [Letrozole results in increased secretion of LHB protein] (PMID 32298659)
- Saccharin promotes the reaction [Letrozole results in increased expression of LHB protein] (PMID 39032681)
- Spironolactone inhibits the reaction [Letrozole results in increased secretion of LHB protein] (PMID 31295448)
- Saccharin promotes the reaction [Letrozole results in increased phosphorylation of MAPK1 protein] (PMID 39032681)
- Saccharin promotes the reaction [Letrozole results in increased phosphorylation of MAPK3 protein] (PMID 39032681)
- Metformin inhibits the reaction [Letrozole results in increased expression of NAMPT mRNA] (PMID 32298659)
- N(1)-methylnicotinamide inhibits the reaction [Letrozole results in increased expression of NAMPT mRNA] (PMID 32298659)
- Niacinamide inhibits the reaction [Letrozole results in increased expression of NAMPT mRNA] (PMID 32298659)
- indole-3-carbinol inhibits the reaction [Letrozole results in decreased expression of NFE2L2 protein] (PMID 28619389)
- indole-3-carbinol promotes the reaction [Linagliptin inhibits the reaction [Letrozole results in decreased expression of NFE2L2 protein]] (PMID 28619389)
- Linagliptin inhibits the reaction [Letrozole results in decreased expression of NFE2L2 protein] (PMID 28619389)
- Linagliptin promotes the reaction [indole-3-carbinol inhibits the reaction [Letrozole results in decreased expression of NFE2L2 protein]] (PMID 28619389)
- Spironolactone inhibits the reaction [Letrozole results in increased expression of NLRP3 protein] (PMID 37328115)
- Letrozole results in increased expression of and results in increased secretion of PCSK9 protein (PMID 37328115)
- Spironolactone inhibits the reaction [Letrozole results in increased expression of and results in increased secretion of PCSK9 protein] (PMID 37328115)
- [Letrozole co-treated with Saccharin] results in increased expression of PLCB2 protein (PMID 39032681)
- Spironolactone inhibits the reaction [Letrozole results in increased expression of PRL protein] (PMID 33359182)
- indole-3-carbinol inhibits the reaction [Letrozole affects the localization of RELA protein] (PMID 28619389)
- indole-3-carbinol promotes the reaction [Linagliptin inhibits the reaction [Letrozole affects the localization of RELA protein]] (PMID 28619389)
- Linagliptin inhibits the reaction [Letrozole affects the localization of RELA protein] (PMID 28619389)
- Linagliptin promotes the reaction [indole-3-carbinol inhibits the reaction [Letrozole affects the localization of RELA protein]] (PMID 28619389)
- Metformin inhibits the reaction [Letrozole results in increased expression of RETN mRNA] (PMID 32298659)
- N(1)-methylnicotinamide inhibits the reaction [Letrozole results in increased expression of RETN mRNA] (PMID 32298659)
- Spironolactone inhibits the reaction [Letrozole results in decreased secretion of SHBG protein] (PMID 37328115)
- Metformin inhibits the reaction [Letrozole results in decreased expression of SLC2A4 mRNA] (PMID 32298659)
- Niacinamide inhibits the reaction [Letrozole results in decreased expression of SLC2A4 mRNA] (PMID 32298659)
- Saccharin promotes the reaction [Letrozole results in increased expression of STAR protein] (PMID 39032681)
- [Letrozole co-treated with Saccharin] results in increased expression of TAS1R2 mRNA (PMID 39032681)
- [Letrozole co-treated with Saccharin] results in increased expression of TAS1R3 mRNA (PMID 39032681)
- indole-3-carbinol inhibits the reaction [Letrozole results in increased expression of TGFB1 protein] (PMID 28619389)
- indole-3-carbinol promotes the reaction [Linagliptin inhibits the reaction [Letrozole results in increased expression of TGFB1 protein]] (PMID 28619389)
- Linagliptin inhibits the reaction [Letrozole results in increased expression of TGFB1 protein] (PMID 28619389)
- Linagliptin promotes the reaction [indole-3-carbinol inhibits the reaction [Letrozole results in increased expression of TGFB1 protein]] (PMID 28619389)
- indole-3-carbinol inhibits the reaction [Letrozole results in increased expression of TNF protein] (PMID 28619389)
- indole-3-carbinol promotes the reaction [Linagliptin inhibits the reaction [Letrozole results in increased expression of TNF protein]] (PMID 28619389)
- Linagliptin inhibits the reaction [Letrozole results in increased expression of TNF protein] (PMID 28619389)
- Linagliptin promotes the reaction [indole-3-carbinol inhibits the reaction [Letrozole results in increased expression of TNF protein]] (PMID 28619389)
- Spironolactone inhibits the reaction [Letrozole results in increased expression of TNF protein] (PMID 33359182)

Effects on cell and tissue processes:
- [Letrozole results in increased negative regulation of protein serine/threonine kinase activity] which results in decreased AMP-activated protein kinase activity, in Adipose Tissue (PMID 32298659)
- [Letrozole results in increased negative regulation of protein serine/threonine kinase activity] which results in decreased AMP-activated protein kinase activity, in Ovary (PMID 32298659)
- Metformin inhibits the reaction [[Letrozole results in increased negative regulation of protein serine/threonine kinase activity] which results in decreased AMP-activated protein kinase activity], in Adipose Tissue (PMID 32298659)
- Metformin inhibits the reaction [[Letrozole results in increased negative regulation of protein serine/threonine kinase activity] which results in decreased AMP-activated protein kinase activity], in Ovary (PMID 32298659)
- N(1)-methylnicotinamide inhibits the reaction [[Letrozole results in increased negative regulation of protein serine/threonine kinase activity] which results in decreased AMP-activated protein kinase activity], in Adipose Tissue (PMID 32298659)
- N(1)-methylnicotinamide inhibits the reaction [[Letrozole results in increased negative regulation of protein serine/threonine kinase activity] which results in decreased AMP-activated protein kinase activity], in Ovary (PMID 32298659)
- Niacinamide inhibits the reaction [[Letrozole results in increased negative regulation of protein serine/threonine kinase activity] which results in decreased AMP-activated protein kinase activity], in Adipose Tissue (PMID 32298659)
- Letrozole results in increased apoptotic body, in Ovary (PMID 39032681)
- Letrozole results in increased apoptotic chromosome condensation, in Ovary (PMID 39032681)
- [Letrozole co-treated with Saccharin] affects cAMP metabolic process, in Ovary (PMID 39032681)
- [[Letrozole co-treated with Saccharin] affects cAMP metabolic process] which results in increased abundance of Cyclic AMP, in Ovary (PMID 39032681)
- indole-3-carbinol inhibits the reaction [Letrozole results in increased cell migration], in Cells (PMID 28619389)
- Letrozole results in increased cell migration, in Cells (PMID 28619389)
- Linagliptin inhibits the reaction [Letrozole results in increased cell migration], in Cells (PMID 28619389)
- indole-3-carbinol inhibits the reaction [Letrozole results in increased cholesterol biosynthetic process], in Serum (PMID 28619389)
- indole-3-carbinol promotes the reaction [Linagliptin inhibits the reaction [Letrozole results in increased cholesterol biosynthetic process]], in Serum (PMID 28619389)
- Letrozole results in increased cholesterol biosynthetic process, in Serum (PMID 28619389)
- Linagliptin inhibits the reaction [Letrozole results in increased cholesterol biosynthetic process], in Serum (PMID 28619389)
- Linagliptin promotes the reaction [indole-3-carbinol inhibits the reaction [Letrozole results in increased cholesterol biosynthetic process]], in Serum (PMID 28619389)
- Letrozole results in decreased cholesterol homeostasis, in Plasma (PMID 31295448)
- [Letrozole results in decreased cholesterol homeostasis] which results in increased abundance of Cholesterol, in Plasma (PMID 31295448)
- Spironolactone inhibits the reaction [Letrozole results in decreased cholesterol homeostasis], in Plasma (PMID 31295448)
- Spironolactone inhibits the reaction [[Letrozole results in decreased cholesterol homeostasis] which results in increased abundance of Cholesterol], in Plasma (PMID 31295448)
- ADM protein inhibits the reaction [[Letrozole affects cholesterol metabolic process] which results in decreased abundance of Cholesterol, HDL], in Serum (PMID 33491863)
- ADM protein inhibits the reaction [[Letrozole affects cholesterol metabolic process] which results in increased abundance of Cholesterol], in Serum (PMID 33491863)
- ADM protein inhibits the reaction [[Letrozole affects cholesterol metabolic process] which results in increased abundance of Cholesterol, LDL], in Serum (PMID 33491863)
- Letrozole affects cholesterol metabolic process, in Plasma (PMID 33359182)
- Letrozole affects cholesterol metabolic process, in Serum (PMID 33491863)
- [Letrozole affects cholesterol metabolic process] which results in decreased abundance of Cholesterol, HDL, in Serum (PMID 33491863)
- [Letrozole affects cholesterol metabolic process] which results in increased abundance of Cholesterol, in Plasma (PMID 33359182)
- [Letrozole affects cholesterol metabolic process] which results in increased abundance of Cholesterol, in Serum (PMID 33491863)
